Chorismate biosynthesis in Neisseria cinerea

Class: Metabolic intermediate biosynthesis

Sub-pathway: chorismate from D-erythrose 4-phosphate and phosphoenolpyruvate
Step 4 of 7: Shikimate dehydrogenase (NADP(+)), gene aroE, UniProt P95337, EC 1.1.1.25
  shikimate + NADP(+) = 3-dehydroshikimate + NADPH + H(+) [RHEA:17737]
  Function: Involved in the biosynthesis of the chorismate, which leads to the biosynthesis of aromatic amino acids. Catalyzes the reversible NADPH linked reduction of 3-dehydroshikimate (DHSA) to yield shikimate (SA).
  Evidence for the pathway: by sequence model
